Role of the RAS in cardiovascular injury and proposed SARS-CoV-2 action Renin catalyzes angiotensinogen to generate Ang I
Cardiovascular disease in patients with COVID-19: evidence from cardiovascular pathology to treatment. Jinwen Luo, et al. Acta Biochim Biophys Sin (Shanghai). 2021 Jan 11 :gmaa176. PMC7929476, F3

Schematic diagram of the role of the RAS in cardiovascular injury and proposed SARS-CoV-2 action Renin catalyzes angiotensinogen to generate Ang I. The production of Ang II from Ang I is enhanced by ACE, and Ang II induces cardiovascular injury by stimulation of the AT1R, while ACE2 negatively regulates this pathway and protects against cardiovascular injury. By contrast, SARS-CoV-2 infection is mediated by the binding of spike protein to ACE2 and downregulates the protective molecule ACE2, thereby resulting in cardiovascular injury. ACEIs and ARBs, as inhibitors of the RAS, can inhibit ACE and AT1R, respectively, thus reducing cardiovascular injury.

Possible Mus musculus genes, matched automatically to the figure's text: Ang3, Ang2, Ang4, Ang5, Ang6, Ace2, Ace
